15-epi-lipoxin biosynthesis

Source: MetaCyc pathway diagram

Processes:
1. NADPH + H+ + arachidonate + O2 => (15R)-hydroxyicosapentaenoate + NADP+ + H2O
   catalysed by: COX-2 [membrane]
2. (15R)-hydroxyicosapentaenoate + O2 => 15 epi-lipoxin A4
   catalysed by: 5-LO
3. (15R)-hydroxyicosapentaenoate + O2 => 15 epi-lipoxin B4

Identifier: PWY66-393
